a (2E)-6-methylhept-2-enoyl-[acp] (cpd48539) in ModelSEED biochemistry

formula C22H38N3O9PR2S, charge 0; SMILES *[NH2+][C@@H](COP(=O)([O-])OCC(C)(C)[C@@H](O)C(=O)NCCC(=O)NCCSC(=O)/C=C/CCC(C)C)C(*)=O

MetaCyc 6-Methyl-Hept-2-enoyl-ACPs

Formed in:
- NADP + a 6-methylheptanoyl-[acp] <=> NADPH + H+ + a (2E)-6-methylhept-2-enoyl-[acp] (rxn57453)
- a (3R)-3-hydroxy-6-methylheptanoyl-[acp] <=> H2O + a (2E)-6-methylhept-2-enoyl-[acp] (rxn57782)
- NAD + a 6-methylheptanoyl-[acp] <=> NADH + H+ + a (2E)-6-methylhept-2-enoyl-[acp] (rxn58069)